Pathway: L-histidine biosynthesis
Organism: Shewanella sp. (strain MR-7)

Class: Amino-acid biosynthesis

Sub-pathway: L-histidine from 5-phospho-alpha-D-ribose 1-diphosphate
Step 1 of 9: ATP phosphoribosyltransferase, gene hisG (Shewmr7_2177), UniProt Q0HUP0, EC 2.4.2.17
  1-(5-phospho-beta-D-ribosyl)-ATP + diphosphate = 5-phospho-alpha-D-ribose 1-diphosphate + ATP [RHEA:18473]
  Cofactors: Mg(2+)
  Regulation: Feedback inhibited by histidine.
  Location: Cytoplasm
  Function: Catalyzes the condensation of ATP and 5-phosphoribose 1-diphosphate to form N'-(5'-phosphoribosyl)-ATP (PR-ATP). Has a crucial role in the pathway because the rate of histidine biosynthesis seems to be controlled primarily by regulation of HisG enzymatic activity.
  Evidence for the pathway: by sequence model
Step 4 of 9: 1-(5-phosphoribosyl)-5-[(5-phosphoribosylamino)methylideneamino] imidazole-4-carboxamide isomerase, gene hisA (Shewmr7_2182), UniProt Q0HUN5, EC 5.3.1.16
  1-(5-phospho-beta-D-ribosyl)-5-[(5-phospho-beta-D-ribosylamino)methylideneamino]imidazole-4-carboxamide = 5-[(5-phospho-1-deoxy-D-ribulos-1-ylimino)methylamino]-1-(5-phospho-beta-D-ribosyl)imidazole-4-carboxamide [RHEA:15469]
  Location: Cytoplasm
  Evidence for the pathway: by sequence model
Step 5 of 9: Imidazole glycerol phosphate synthase subunit HisF, gene hisF (Shewmr7_2183), UniProt Q0HUN4, EC 4.3.2.10
  5-[(5-phospho-1-deoxy-D-ribulos-1-ylimino)methylamino]-1-(5-phospho-beta-D-ribosyl)imidazole-4-carboxamide + L-glutamine = D-erythro-1-(imidazol-4-yl)glycerol 3-phosphate + 5-amino-1-(5-phospho-beta-D-ribosyl)imidazole-4-carboxamide + L-glutamate + H(+) [RHEA:24793]
  Location: Cytoplasm
  Function: IGPS catalyzes the conversion of PRFAR and glutamine to IGP, AICAR and glutamate. The HisF subunit catalyzes the cyclization activity that produces IGP and AICAR from PRFAR using the ammonia provided by the HisH subunit.
  Evidence for the pathway: by sequence model
